Target: CD79B
Organism: Homo sapiens
Identifier: P40259
Protein name: B-cell antigen receptor complex-associated protein beta chain

Regulation collected from pathway and interaction resources:
1. LYN (Tyrosine-protein kinase Lyn) activates CD79B [HPRD, HPRD-phos, KEGG, NetworKIN, PhosphoNetworks, PhosphoPoint, PhosphoSite, Reactome, SIGNOR, SPIKE, Wang, iPTMnet, phosphoELM; PMID 9531288, 17570479, 8077654, 12453414]
2. BLK (Tyrosine-protein kinase Blk) acts on CD79B [HPRD, NetPath, PhosphoPoint, Reactome, Wang, iPTMnet; PMID 7592958, 1506682]
3. FYN (Tyrosine-protein kinase Fyn) activates CD79B [HPRD, HPRD-phos, PhosphoNetworks, PhosphoPoint, PhosphoSite, Reactome, SIGNOR, Wang, iPTMnet, phosphoELM; PMID 9531288, 8077654]
4. LCK (Tyrosine-protein kinase Lck) activates CD79B [HPRD, PhosphoPoint, PhosphoSite, SPIKE, Wang, iPTMnet, phosphoELM; PMID 8077654, 9531288]
5. SYK (Tyrosine-protein kinase SYK) activates CD79B [HPRD, NetPath, PhosphoPoint, SPIKE, Wang; PMID 12453414, 7538118]
6. PTK2 (Focal adhesion kinase 1) acts on CD79B [HPRD, NetPath, PhosphoPoint, SPIKE, Wang; PMID 11389892]
7. PTPN6 (Tyrosine-protein phosphatase non-receptor type 6) inhibits CD79B [HPRD, NetPath, Wang; PMID 7539038]
8. SH2B1 (SH2B adapter protein 1) inhibits CD79B [SIGNOR; PMID 32323266]
9. ZAP70 (Tyrosine-protein kinase ZAP-70) acts on CD79B [HPRD, NetPath, PhosphoPoint, SPIKE, Wang; PMID 12393534]
10. Signalling regulators without a cited paper, each inhibits CD79B: IBTK, SH3BP5 [Wang]
11. Signalling regulators without a cited paper, each activates CD79B: PTPRC [Wang]
12. MYC (Myc proto-oncogene protein) induces transcription of CD79B [DoRothEA-A, HTRI, HTRIdb, RegNetwork, TRED, DoRothEA confidence A; PMID 12695333]
13. Phosphorylation at Tyr92 by FYN [HPRD, KEA; PMID 9531288, 8077654]; LYN [HPRD, KEA; PMID 9531288, 8077654]; LCK [KEA; PMID 8077654, 9531288]
14. Phosphorylation at Tyr103 by FYN [HPRD, KEA; PMID 9531288, 8077654]; LYN [HPRD, KEA; PMID 9531288, 8077654]; LCK [KEA; PMID 8077654, 9531288]
15. Phosphorylation at Tyr196 by LYN [HPRD, KEA, Reactome, SIGNOR, phosphoELM; PMID 9531288, 17570479, 8077654]; FYN [HPRD, KEA, Reactome, SIGNOR, phosphoELM; PMID 9531288, 8077654]; LCK [HPRD, KEA; PMID 8077654, 9531288]
16. Phosphorylation at Tyr197 by FYN [HPRD, PhosphoNetworks, PhosphoSite, phosphoELM]; LYN [HPRD, PhosphoNetworks, PhosphoSite, phosphoELM]; LCK [HPRD, PhosphoSite, phosphoELM]
17. Phosphorylation at Tyr207 by FYN [HPRD, KEA, Reactome, SIGNOR, phosphoELM; PMID 9531288, 8077654]; LYN [HPRD, KEA, Reactome, phosphoELM; PMID 9531288, 8077654]; LCK [HPRD, KEA; PMID 8077654, 9531288]
18. Phosphorylation at Tyr208 by FYN [HPRD, PhosphoNetworks, PhosphoSite, phosphoELM]; LYN [HPRD, PhosphoNetworks, PhosphoSite, phosphoELM]; LCK [HPRD, PhosphoSite, phosphoELM]
19. Binding partners, no direction known: CD19 [HPRD, NetPath; PMID 9120258, 19155498]; CD5 [HPRD, NetPath, Wang; PMID 7512031]; CD79A [BioGRID, HINT, HPRD, NetPath, SPIKE, Wang; PMID 9531288, 35981028, 35981043, 1591006, 8656670, 10933390, 1506682, 19155498, 7512031]; CD79B [DIP, HINT, IntAct, NetPath; PMID 20696394, 12393534, 1506682, 19155498, 7538118]; SGTA [HINT, IntAct; PMID 25910212, 25416956]

Intercellular roles and location: adhesion, cell adhesion, cell surface, extracellular, intracellular, plasma membrane, plasma membrane transmembrane, receptor, transmembrane
SIGNOR pathways: B-cell activation
NetPath pathways: B cell receptor (BCR)